An enzyme

The enzyme described above: Transferred to 3.4.21.74
EC 3.4.21.30
Class: Hydrolases > Acting on peptide bonds (peptidases) > Serine endopeptidases

Comment:
* Transferred entry: Crotalus adamanteus serine proteinase. Now EC 3.4.21.74, venombin A

History:
* EC 3.4.21.30 created 1978, deleted 1992
